A drug

Properties
  Formula: C6410H9938N1716O2006S45
  Exact mass: 144489.5821
  Mol weight: 144578.80
  Type: Peptide Bispecific antibody
  Sequence: (Heavy chain) QVQLVQSGAE VKKPGASVKV SCKASGYSFT GYTMNWVRQA PGQGLEWMGL INPYNSDTNY AQKLQGRVTM TTDTSTSTAY MELRSLRSDD TAVYYCARVA LRVALDYWGQ GTLVTVSSAS TKGPSVFPLA PCSRSTSEST AALGCLVKDY FPEPVTVSWN SGALTSGVHT FPAVLQSSGL YSLSSVVTVP SSSLGTKTYT CNVDHKPSNT KVDKRVESKY GPPCPPCPAP EAAGGPSVFL FPPKPKDTLM ISRTPEVTCV VVDVSQEDPE VQFNWYVDGV EVHNAKTKPR EEQFNSTYRV VSVLTVLHQD WLNGKEYKCK VSNKGLPSSI EKTISKAKGQ PREPQVYTLP PSQEEMTKNQ VSLTCLVKGF YPSDIAVEWE SNGQPENNYK TTPPVLDSDG SFFLYSRLTV DKSRWQEGNV FSCSVMHEAL HNHYTQKSLS LSLGK (heavy chain) EVQLVESGGG LVQPGGSLRL SCAASGFTFN TYAMNWVRQA PGKGLEWVAR IRSKYNNYAT YYAASVKGRF TISRDDSKNS LYLQMNSLKT EDTAVYYCAR HGNFGNSYVS WFAYWGQGTL VTVSSASTKG PSVFPLAPCS RSTSESTAAL GCLVKDYFPE PVTVSWNSGA LTSGVHTFPA VLQSSGLYSL SSVVTVPSSS LGTKTYTCNV DHKPSNTKVD KRVESKYGPP CPPCPAPEAA GGPSVFLFPP KPKDTLMISR TPEVTCVVVD VSQEDPEVQF NWYVDGVEVH NAKTKPREEQ FNSTYRVVSV LTVLHQDWLN GKEYKCKVSN KGLPSSIEKT SKAKGQPRE PQVYTLPPSQ EEMTKNQVSL TCLVKGFYPS DIAVEWESNG QPENNYKTTP PVLDSDGSFL LYSKLTVDKS RWQEGNVFSC SVMHEALHNH YTQKSLSLSL GK (Light chain) DIQMTQSPSS LSASVGDRVT ITCKASQNVA THVGWYQQKP GKAPKRLIYS ASYRYSGVPS RFSGSGSGTE FTLTISNLQP EDFATYYCQQ YNRYPYTFGQ GTKLEIKRTV AAPSVFIFPP SDEQLKSGTA SVVCLLNNFY PREAKVQWKV DNALQSGNSQ ESVTEQDSKD STYSLSSTLT LSKADYEKHK VYACEVTHQG LSSPVTKSFN RGEC (light chain) QTVVTQEPSL TVSPGGTVTL TCRSSTGAVT TSNYANWVQQ KPGQAPRGLI GGTNKRAPGT PARFSGSLLG GKAALTLSGV QPEDEAEYYC ALWYSNLWVF GGGTKLTVLG QPKAAPSVTL FPPSSEELQA NKATLVCLIS DFYPGAVTVA WKADSSPVKA GVETTTPSKQ SNNKYAASSY LSLTPEQWKS HRSYSCQVTH EGSTVEKTVA PTECS (Disulfide bridge: H22-H96, H132-L214, H145-H201, H224-h231, H227-h234, H259-H319, H365-H423, h22-h98, h139-l214, h152-h208, h266-h326, h372-h430, L23-L88, L134-L194, l22-l90, l137-l196)

Efficacy
  Antineoplastic

Diseases
  Multiple myeloma

Targets
  GPRC5D
  CD3E

Pathways of the targets
  Hematopoietic cell lineage (hsa04640)
  T cell receptor signaling pathway (hsa04660)

This drug is Talquetamab (USAN/INN).
KEGG drug D12180
Also called: Talquetamab (genetical recombination) (JAN); Talquetamab-tgvs; Talvey (TN)

Classification
  Anatomical Therapeutic Chemical (ATC) classification > L ANTINEOPLASTIC AND IMMUNOMODULATING AGENTS > L01 ANTINEOPLASTIC AGENTS > L01F MONOCLONAL ANTIBODIES AND ANTIBODY DRUG CONJUGATES > L01FX Other monoclonal antibodies and antibody drug conjugates > L01FX29 Talquetamab
  USP drug classification > Antineoplastics > Monoclonal Antibody/Antibody-Drug Conjugate > Anti-CD3/GPRC5D Antibodies > Talquetamab
  Therapeutic category of drugs in Japan > 4  Agents affecting cellular function > 42  Antineoplastics > 429  Miscellaneous > 4291  Other Antitumors
  Target-based classification of drugs > G Protein-coupled receptors > Metabotropic glutamate receptor family > Orphan GPRC5 > GPRC5D
  Target-based classification of drugs > Cell surface molecules and ligands > Other cell surface molecules > CD molecules > CD3E
  New drug approvals in the USA [br08319.html] > New molecular entities and new therapeutic biological products
  New drug approvals in Europe [br08329.html] > European public assessment reports (EPAR) authorised medicine
  New drug approvals in Japan [br08318.html] > Drugs with new active ingredients
  New drug approvals in the USA, Europe and Japan [br08328.html] > Approval dates by FDA, EMA and PMDA

Comment
  Treatment of multiple myeloma
  Therapeutic category: 4291
  ATC code: L01FX29
  Product: D12180<JP/US>

Cross-references
  CAS: 2226212-40-2
  PubChem: 497620593
